Automatic matches of the figure's words to Homo sapiens gene names (unchecked): IFNG, TLR4, FADD, TICAM1, DIABLO, TRAF3, MAPK14, TRAF2, CAT, TRAF6, BMF, PDPK1, SUMO1, ATF4, DAXX, BAX, PAX3

Caption: Shortest path network of genes involved in apoptosis related pathways developed in MetaCore including the affected biological processes. (A) Network description: Shortest path network prefiltered on a subcellular level indicating the localization of gene expression of a selection of genes modulated in apoptosis-related pathways. Those genes for which the gene product eventually will result in a cellular effect were defined as target genes and grouped at the base of the network. The color of the upper right small circle at each network object indicates whether the gene was upregulated (red) or downregulated (blue). Detailed information on the symbols can be found at www.genego.com/pdf/MC_legend.pdf. Gene Symbols, full names and information on the function of the genes, including their full name can be found at EntrezGene (www.ncbi.nlm.nih.gov/gene/). The expression of a number of ligands was increased, that is, IL1B, IFN, and FASLG. FASLG can bind to both the death receptor TNFRSF1A and FAS, which were both upregulated. In addition, more cell type-specific genes encoding for membrane receptors were modulated, such as TLR4 (upregulated), beta-2 adrenergic receptor (upregulated), IGF1R (downregulated), and IFNGR1 (upregulated). Upon binding of ligands to these extracellular receptors, several signaling cascades are initiated, such as PI3K/AKT and G-protein signaling, but also activation of downstream targets by MAP kinases, TRAFs, MTOR, PKC, and calmodulin. Activation of FAS and TNFRSF1A results in the recruitment and activation of the initiator CASP8. Active CASP8 subsequently cleaves and activates CASP7, CASP6, and CASP3. Activation of CASP3 leads to the ultimate death of the cell. Inhibition of the PI3K/AKT signaling cascades results in induction of apoptosis, cell survival, and cell cycle progression. Genes involved in this cascade were modulated, that is, GNAS2, GNAO1, GNG2, RACK1, and GNB5 (all encoding G-proteins), and PIK3CA, PIK3R1, and PKA (all downregulated). The PI3Ks can also be activated by FYN, which in turn is activated through binding of nicotine to the CHRNA. The downstream effector protein AKT acts via inhibition of FKHR or via activation of p70 S6 kinase 1 (RPS6KB1), thereby initiating apoptosis and downregulating cell survival. In addition to the extrinsic death receptor pathway, the intrinsic mitochondrial pathway was modulated. Associated with mitochondrial regulation of apoptosis are the members of the apoptosis regulator Bcl-2 family. The antiapoptotic genes BCL2 and MCL1 were downregulated, thereby abolishing their inhibiting effects on apoptosis. Furthermore, BAK1 and BAX were upregulated, which are proapoptotic members of the Bcl-2 gene family involved in initiating apoptosis. (B) Affected biological processes based on the interpretation of gene annotation and function retrieved from EntrezGene (www.ncbi.nlm.nih.gov/gene/) and MetaCore. The color of the square indicates whether the process will be activated (red) or deactivated (green). To see this illustration in color, the reader is referred to the web version of this article at www.liebertpub.com/ars
Paper: Can Transcriptomics Provide Insight into the Chemopreventive Mechanisms of Complex Mixtures of Phytochemicals in Humans?. Simone G.J. van Breda, et al. Antioxid Redox Signal. 2014 May 10;20(14):2107-2113. PMC3994912, FIG. 2.
Pathway figure: Can Transcriptomics Provide Insight into the Chemopreventive Mechanisms of Complex Mixtures of Phytochemicals in Humans?
